Regulon: LexA regulon
Organism: Hahella chejuensis KCTC 2396
Source: RegPrecise 3
Regulator type: Transcription factor
Regulation mode: repressor
Size: 9 genes in 7 operons
Method: comparative genomics reconstruction; positions are relative to the first gene's start codon
Biological process: SOS response
Effector: DNA damage
Regulator family: LexA
Regulator locus tag: HCH_02068
Regulog: LexA - Oceanospirillales/Alteromonadales

Regulated operons:
Operon recA
  Site: TGCTGTCAATTTATACAGTA at -76 (score 5.2)
  recA (HCH_05232): Recombinase A
Operon lexA
  Site: TACTGTATACATAAACAGAC at -82 (score 5.8)
  lexA (HCH_02068): SOS-response repressor and protease LexA (EC 3.4.21.88)
Operon imuA-imuB-dnaE2
  Site: TACTGATTTTATATACAGTA at -62 (score 5.5)
  imuA (HCH_02202): Predicted RecA/RadA recombinase
  imuB (HCH_02201): DNA polymerase-like protein PA0670
  dnaE2 (HCH_02200): DNA polymerase III alpha subunit (EC 2.7.7.7)
Operon recN
  Site: AACTGTATATATAGACAGTC at -41 (score 5.8)
  recN (HCH_01222): DNA repair protein RecN
Operon yebG
  Site: AACTGTATGAATATACAGAG at -42 (score 5.5)
  yebG (HCH_05148): SOS regulon DNA damage-inducible protein
Operon uvrD
  Site: GGCTGTAAAATTATCCAGTA at -252 (score 5)
  uvrD (HCH_00743): ATP-dependent DNA helicase II
Operon PF04055
  Site: TACTGTACATTTAAACAGTA at -35 (score 6)
  PF04055 (HCH_05408): DNA repair photolyase
